Reaction: Two linked disacharide tetrapeptide and tripeptide murein units (uncrosslinked, middle of chain) (MNXM741016) [side 1] = Two linked disacharide tetrapeptide and tripeptide murein units (uncrosslinked, middle of chain) (MNXM741016) [side 2]
Mass and charge balanced. Transport between compartments.
Compounds:
- Two linked disacharide tetrapeptide and tripeptide murein units (uncrosslinked, middle of chain) (MNXM741016; biggM:murein4p3p), C71H109N13O39, charge -4, SMILES CC(=O)NC1=COC(CO)C(OC2OC(CO)C(OC3OC(CO)C(OC4OC(CO)C(O)C(O)C4NC(C)=O)C(OC(C)C(=O)NC(C)C(=O)NC(CCC(=O)[O-])C(=O)NC(CCCC([NH3+])C(=O)[O-])C(=O)[O-])C3NC(C)=O)C(O)C2NC(C)=O)C1OC(C)C(=O)NC(C)C(=O)NC(CCC(=O)[O-])C(=O)NC(CCCC([NH3+])C(=O)[O-])C(=O)NC(C)C(=O)[O-]

The same reaction in each source database:
- BiGG: Two linked disacharide tetrapeptide and tripeptide murein units (uncrosslinked, middle of chain) [model boundary] = Two linked disacharide tetrapeptide and tripeptide murein units (uncrosslinked, middle of chain) [extracellular]

Names: Two linked disacharide tetrapeptide and tripeptide murein units (uncrosslinked, middle of chain) exchange

Source identifiers: BiGG EX_murein4p3p_e
MetaNetX MNXR143035
